Organism: Homo sapiens

Regulation collected from pathway and interaction resources:
1. BIRC6+RPS27A complex activates [this gene product] [SIGNOR; PMID 34199813]
2. BIRC6+UBA52 complex activates [this gene product] [SIGNOR; PMID 34199813]
3. BIRC6+UBB complex activates [this gene product] [SIGNOR; PMID 34199813]
4. BIRC6+UBC complex activates [this gene product] [SIGNOR; PMID 34199813]
5. RPS27A+UBE2A complex activates [this gene product] [SIGNOR; PMID 34199813]
6. RPS27A+UBE2B complex activates [this gene product] [SIGNOR; PMID 34199813]
7. RPS27A+UBE2C complex activates [this gene product] [SIGNOR; PMID 34199813]
8. RPS27A+UBE2D1 complex activates [this gene product] [SIGNOR; PMID 34199813]
9. RPS27A+UBE2D2 complex activates [this gene product] [SIGNOR; PMID 34199813]
10. RPS27A+UBE2D3 complex activates [this gene product] [SIGNOR; PMID 34199813]
11. RPS27A+UBE2D4 complex activates [this gene product] [SIGNOR; PMID 34199813]
12. RPS27A+UBE2E1 complex activates [this gene product] [SIGNOR; PMID 34199813]
13. RPS27A+UBE2E2 complex activates [this gene product] [SIGNOR; PMID 34199813]
14. RPS27A+UBE2E3 complex activates [this gene product] [SIGNOR; PMID 34199813]
15. RPS27A+UBE2G1 complex activates [this gene product] [SIGNOR; PMID 34199813]
16. RPS27A+UBE2G2 complex activates [this gene product] [SIGNOR; PMID 34199813]
17. RPS27A+UBE2H complex activates [this gene product] [SIGNOR; PMID 34199813]
18. RPS27A+UBE2I complex activates [this gene product] [SIGNOR; PMID 34199813]
19. RPS27A+UBE2J1 complex activates [this gene product] [SIGNOR; PMID 34199813]
20. RPS27A+UBE2J2 complex activates [this gene product] [SIGNOR; PMID 34199813]
21. RPS27A+UBE2K complex activates [this gene product] [SIGNOR; PMID 34199813]
22. RPS27A+UBE2L3 complex activates [this gene product] [SIGNOR; PMID 34199813]
23. RPS27A+UBE2L5 complex activates [this gene product] [SIGNOR; PMID 34199813]
24. RPS27A+UBE2L6 complex activates [this gene product] [SIGNOR; PMID 34199813]
25. RPS27A+UBE2M complex activates [this gene product] [SIGNOR; PMID 34199813]
26. RPS27A+UBE2N complex activates [this gene product] [SIGNOR; PMID 34199813]
27. RPS27A+UBE2NL complex activates [this gene product] [SIGNOR; PMID 34199813]
28. RPS27A+UBE2Q1 complex activates [this gene product] [SIGNOR; PMID 34199813]
29. RPS27A+UBE2Q2 complex activates [this gene product] [SIGNOR; PMID 34199813]
30. RPS27A+UBE2R2 complex activates [this gene product] [SIGNOR; PMID 34199813]
31. RPS27A+UBE2S complex activates [this gene product] [SIGNOR; PMID 34199813]
32. RPS27A+UBE2T complex activates [this gene product] [SIGNOR; PMID 34199813]
33. RPS27A+UBE2U complex activates [this gene product] [SIGNOR; PMID 34199813]
34. RPS27A+UBE2V1 complex activates [this gene product] [SIGNOR; PMID 34199813]
35. RPS27A+UBE2V2 complex activates [this gene product] [SIGNOR; PMID 34199813]
36. RPS27A+UBE2W complex activates [this gene product] [SIGNOR; PMID 34199813]
37. RPS27A+UBE2Z complex activates [this gene product] [SIGNOR; PMID 34199813]
38. UBA52+UBE2A complex activates [this gene product] [SIGNOR; PMID 34199813]
39. UBA52+UBE2B complex activates [this gene product] [SIGNOR; PMID 34199813]
40. UBA52+UBE2C complex activates [this gene product] [SIGNOR; PMID 34199813]
41. UBA52+UBE2D1 complex activates [this gene product] [SIGNOR; PMID 34199813]
42. UBA52+UBE2D2 complex activates [this gene product] [SIGNOR; PMID 34199813]
43. UBA52+UBE2D3 complex activates [this gene product] [SIGNOR; PMID 34199813]
44. UBA52+UBE2D4 complex activates [this gene product] [SIGNOR; PMID 34199813]
45. UBA52+UBE2E1 complex activates [this gene product] [SIGNOR; PMID 34199813]
46. UBA52+UBE2E2 complex activates [this gene product] [SIGNOR; PMID 34199813]
47. UBA52+UBE2E3 complex activates [this gene product] [SIGNOR; PMID 34199813]
48. UBA52+UBE2G1 complex activates [this gene product] [SIGNOR; PMID 34199813]
49. UBA52+UBE2G2 complex activates [this gene product] [SIGNOR; PMID 34199813]
50. UBA52+UBE2H complex activates [this gene product] [SIGNOR; PMID 34199813]
51. UBA52+UBE2I complex activates [this gene product] [SIGNOR; PMID 34199813]
52. UBA52+UBE2J1 complex activates [this gene product] [SIGNOR; PMID 34199813]
53. UBA52+UBE2J2 complex activates [this gene product] [SIGNOR; PMID 34199813]
54. UBA52+UBE2K complex activates [this gene product] [SIGNOR; PMID 34199813]
55. UBA52+UBE2L3 complex activates [this gene product] [SIGNOR; PMID 34199813]
56. UBA52+UBE2L5 complex activates [this gene product] [SIGNOR; PMID 34199813]
57. UBA52+UBE2L6 complex activates [this gene product] [SIGNOR; PMID 34199813]
58. UBA52+UBE2M complex activates [this gene product] [SIGNOR; PMID 34199813]
59. UBA52+UBE2N complex activates [this gene product] [SIGNOR; PMID 34199813]
60. UBA52+UBE2NL complex activates [this gene product] [SIGNOR; PMID 34199813]
61. UBA52+UBE2Q1 complex activates [this gene product] [SIGNOR; PMID 34199813]
62. UBA52+UBE2Q2 complex activates [this gene product] [SIGNOR; PMID 34199813]
63. UBA52+UBE2R2 complex activates [this gene product] [SIGNOR; PMID 34199813]
64. UBA52+UBE2S complex activates [this gene product] [SIGNOR; PMID 34199813]
65. UBA52+UBE2T complex activates [this gene product] [SIGNOR; PMID 34199813]
66. UBA52+UBE2U complex activates [this gene product] [SIGNOR; PMID 34199813]
67. UBA52+UBE2V1 complex activates [this gene product] [SIGNOR; PMID 34199813]
68. UBA52+UBE2V2 complex activates [this gene product] [SIGNOR; PMID 34199813]
69. UBA52+UBE2W complex activates [this gene product] [SIGNOR; PMID 34199813]
70. UBA52+UBE2Z complex activates [this gene product] [SIGNOR; PMID 34199813]
71. UBB+UBE2A complex activates [this gene product] [SIGNOR; PMID 34199813]
72. UBB+UBE2B complex activates [this gene product] [SIGNOR; PMID 34199813]
73. UBB+UBE2C complex activates [this gene product] [SIGNOR; PMID 34199813]
74. UBB+UBE2D1 complex activates [this gene product] [SIGNOR; PMID 34199813]
75. UBB+UBE2D2 complex activates [this gene product] [SIGNOR; PMID 34199813]
76. UBB+UBE2D3 complex activates [this gene product] [SIGNOR; PMID 34199813]
77. UBB+UBE2D4 complex activates [this gene product] [SIGNOR; PMID 34199813]
78. UBB+UBE2E1 complex activates [this gene product] [SIGNOR; PMID 34199813]
79. UBB+UBE2E2 complex activates [this gene product] [SIGNOR; PMID 34199813]
80. UBB+UBE2E3 complex activates [this gene product] [SIGNOR; PMID 34199813]
81. UBB+UBE2G1 complex activates [this gene product] [SIGNOR; PMID 34199813]
82. UBB+UBE2G2 complex activates [this gene product] [SIGNOR; PMID 34199813]
83. UBB+UBE2H complex activates [this gene product] [SIGNOR; PMID 34199813]
84. UBB+UBE2I complex activates [this gene product] [SIGNOR; PMID 34199813]
85. UBB+UBE2J1 complex activates [this gene product] [SIGNOR; PMID 34199813]
86. UBB+UBE2J2 complex activates [this gene product] [SIGNOR; PMID 34199813]
87. UBB+UBE2K complex activates [this gene product] [SIGNOR; PMID 34199813]
88. UBB+UBE2L3 complex activates [this gene product] [SIGNOR; PMID 34199813]
89. UBB+UBE2L5 complex activates [this gene product] [SIGNOR; PMID 34199813]
90. UBB+UBE2L6 complex activates [this gene product] [SIGNOR; PMID 34199813]
91. UBB+UBE2M complex activates [this gene product] [SIGNOR; PMID 34199813]
92. UBB+UBE2N complex activates [this gene product] [SIGNOR; PMID 34199813]
93. UBB+UBE2NL complex activates [this gene product] [SIGNOR; PMID 34199813]
94. UBB+UBE2Q1 complex activates [this gene product] [SIGNOR; PMID 34199813]
95. UBB+UBE2Q2 complex activates [this gene product] [SIGNOR; PMID 34199813]
96. UBB+UBE2R2 complex activates [this gene product] [SIGNOR; PMID 34199813]
97. UBB+UBE2S complex activates [this gene product] [SIGNOR; PMID 34199813]
98. UBB+UBE2T complex activates [this gene product] [SIGNOR; PMID 34199813]
99. UBB+UBE2U complex activates [this gene product] [SIGNOR; PMID 34199813]
100. UBB+UBE2V1 complex activates [this gene product] [SIGNOR; PMID 34199813]
101. UBB+UBE2V2 complex activates [this gene product] [SIGNOR; PMID 34199813]
102. UBB+UBE2W complex activates [this gene product] [SIGNOR; PMID 34199813]
103. UBB+UBE2Z complex activates [this gene product] [SIGNOR; PMID 34199813]
104. UBC+UBE2A complex activates [this gene product] [SIGNOR; PMID 34199813]
105. UBC+UBE2B complex activates [this gene product] [SIGNOR; PMID 34199813]
106. UBC+UBE2C complex activates [this gene product] [SIGNOR; PMID 34199813]
107. UBC+UBE2D1 complex activates [this gene product] [SIGNOR; PMID 34199813]
108. UBC+UBE2D2 complex activates [this gene product] [SIGNOR; PMID 34199813]
109. UBC+UBE2D3 complex activates [this gene product] [SIGNOR; PMID 34199813]
110. UBC+UBE2D4 complex activates [this gene product] [SIGNOR; PMID 34199813]
111. UBC+UBE2E1 complex activates [this gene product] [SIGNOR; PMID 34199813]
112. UBC+UBE2E2 complex activates [this gene product] [SIGNOR; PMID 34199813]
113. UBC+UBE2E3 complex activates [this gene product] [SIGNOR; PMID 34199813]
114. UBC+UBE2G1 complex activates [this gene product] [SIGNOR; PMID 34199813]
115. UBC+UBE2G2 complex activates [this gene product] [SIGNOR; PMID 34199813]
116. UBC+UBE2H complex activates [this gene product] [SIGNOR; PMID 34199813]
117. UBC+UBE2I complex activates [this gene product] [SIGNOR; PMID 34199813]
118. UBC+UBE2J1 complex activates [this gene product] [SIGNOR; PMID 34199813]
119. UBC+UBE2J2 complex activates [this gene product] [SIGNOR; PMID 34199813]
120. UBC+UBE2K complex activates [this gene product] [SIGNOR; PMID 34199813]
121. UBC+UBE2L3 complex activates [this gene product] [SIGNOR; PMID 34199813]
122. UBC+UBE2L5 complex activates [this gene product] [SIGNOR; PMID 34199813]
123. UBC+UBE2L6 complex activates [this gene product] [SIGNOR; PMID 34199813]
124. UBC+UBE2M complex activates [this gene product] [SIGNOR; PMID 34199813]
125. UBC+UBE2N complex activates [this gene product] [SIGNOR; PMID 34199813]
126. UBC+UBE2NL complex activates [this gene product] [SIGNOR; PMID 34199813]
127. UBC+UBE2Q1 complex activates [this gene product] [SIGNOR; PMID 34199813]
128. UBC+UBE2Q2 complex activates [this gene product] [SIGNOR; PMID 34199813]
129. UBC+UBE2R2 complex activates [this gene product] [SIGNOR; PMID 34199813]
130. UBC+UBE2S complex activates [this gene product] [SIGNOR; PMID 34199813]
131. UBC+UBE2T complex activates [this gene product] [SIGNOR; PMID 34199813]
132. UBC+UBE2U complex activates [this gene product] [SIGNOR; PMID 34199813]
133. UBC+UBE2V1 complex activates [this gene product] [SIGNOR; PMID 34199813]
134. UBC+UBE2V2 complex activates [this gene product] [SIGNOR; PMID 34199813]
135. UBC+UBE2W complex activates [this gene product] [SIGNOR; PMID 34199813]
136. UBC+UBE2Z complex activates [this gene product] [SIGNOR; PMID 34199813]

Intercellular roles and location: intracellular

Target: RNF17
Identifier: Q9BXT8
Protein name: RING finger protein 17